Organism: Alteromonadales
Source: RegPrecise 3
Regulator type: Transcription factor
Regulation mode: repressor
Genomes: Pseudoalteromonas tunicata D2 (3 genes); Alteromonadales bacterium TW-7 (3 genes); Pseudoalteromonas haloplanktis TAC125 (3 genes)
Most common sites: TTGAATATAGTCTCAC, GTGAGACTATATTCAA, TTGAAATTACTCTCAC, GTGAGAGTAATTTCAA, TTGAAATTAGTCTCAC, GTGAGACTAATTTCAA

Regulated gene orthologs, most conserved first:
- hmgA (Homogentisate 1,2-dioxygenase (EC 1.13.11.5)): 3 of 3 genomes (PTD2_03416, ATW7_02742, PSHAb0338)
- hmgB (Maleylacetoacetate isomerase (EC 5.2.1.2)): 3 of 3 genomes (PTD2_03421, ATW7_02737, PSHAb0337)
- hmgS (Tyrosine degradation transcriptional activator, MarR family): 3 of 3 genomes (PTD2_03411, ATW7_02747, PSHAb0339)

Regulog: HmgS - Alteromonadales
Biological process: Tyrosine degradation
Regulator family: MarR
